Pathway figure: Reprogramming of tryptophan metabolism in renal cancer
Paper: Metabolic Reprogramming in Renal Cancer: Events of a Metabolic Disease. Samik Chakraborty, et al. Biochim Biophys Acta Rev Cancer. ;1876(1):188559-188559. PMC8349779, F3

Caption: Tryptophan is metabolized through three major downstream pathways, the serotonin, indoleacetate, and kynurenine (KN) pathways. The kynurenine pathway of tryptophan metabolism is upregulated. Indoleamine 2,3-dioxygenase (IDO), the rate-limiting enzyme of the KN pathway is upregulated in renal cancer cells; and increased kynurenine in the tumor microenvironment suppresses immune cell activation and facilitates immune evasion of renal cancer cells. The metabolites are depicted by squares and enzymes or transporters are denoted by ovals in the figures. Green arrows: Increase in activity, Red arrows: Decrease in activity. Abbreviations: ALDH2, aldehyde dehydrogenase 2; DDC, DOPA decarboxylase; MAO, monoamine oxidase; QN, quinolinate.
